Pathway: CTP biosynthesis via de novo pathway
Organism: Protochlamydia amoebophila (strain UWE25)

Class: Pyrimidine metabolism

Sub-pathway: UDP from UMP (UMPK route)
Step 1 of 1: Uridylate kinase, gene pyrH (pc1877), UniProt Q6M9Z8, EC 2.7.4.22
  UMP + ATP = UDP + ADP [RHEA:24400]
  Regulation: Allosterically activated by GTP. Inhibited by UTP.
  Location: Cytoplasm
  Evidence for the pathway: by sequence model

Sub-pathway: CTP from UDP
Step 2 of 2: CTP synthase, gene pyrG (pc0824), UniProt Q6MD01, EC 6.3.4.2
  UTP + L-glutamine + ATP + H2O = CTP + L-glutamate + ADP + phosphate + 2 H(+) [RHEA:26426]
  L-glutamine + H2O = L-glutamate + NH4(+) [RHEA:15889]
  UTP + NH4(+) + ATP = CTP + ADP + phosphate + 2 H(+) [RHEA:16597]
  Regulation: Allosterically activated by GTP, when glutamine is the substrate; GTP has no effect on the reaction when ammonia is the substrate. The allosteric effector GTP functions by stabilizing the protein conformation that binds the tetrahedral intermediate(s) formed during glutamine hydrolysis. Inhibited by the product CTP, via allosteric rather than competitive inhibition.
  Evidence for the pathway: by sequence model
